Organism: Gossypium hirsutum
Source: GreenCells
Tissue: ovule

Markers from single-cell data (lncRNA) (252):
- XLOC_035461
- XLOC_001230
- XLOC_000273
- XLOC_034396
- XLOC_059064
- XLOC_063368
- XLOC_080685
- XLOC_075165
- XLOC_007549
- XLOC_016310
- XLOC_075587
- XLOC_082832
- XLOC_013394
- XLOC_025766
- XLOC_076403
- XLOC_012979
- XLOC_031324
- XLOC_060041
- XLOC_022775
- XLOC_008182
- XLOC_019495
- XLOC_016966
- XLOC_026779
- XLOC_067094
- XLOC_060418
- XLOC_031026
- XLOC_038949
- XLOC_027039
- XLOC_015925
- XLOC_038658
- XLOC_029392
- XLOC_008463
- XLOC_023378
- XLOC_043422
- XLOC_072728
- XLOC_005273
- XLOC_000610
- XLOC_003129
- XLOC_062132
- XLOC_004750
- XLOC_081882
- XLOC_025000
- XLOC_015815
- XLOC_083904
- XLOC_076690
- XLOC_010179
- XLOC_021734
- XLOC_044960
- XLOC_066553
- XLOC_016819
- XLOC_031013
- XLOC_048429
- XLOC_049514
- XLOC_044937
- XLOC_060183
- XLOC_050550
- XLOC_024853
- XLOC_063379
- XLOC_082011
- XLOC_023113
- XLOC_065404
- XLOC_059310
- XLOC_019094
- XLOC_067675
- XLOC_053372
- XLOC_037995
- XLOC_030418
- XLOC_015412
- XLOC_020749
- XLOC_079059
- XLOC_003674
- XLOC_062608
- XLOC_009837
- XLOC_017952
- XLOC_010298
- XLOC_042667
- XLOC_080584
- XLOC_017527
- XLOC_032327
- XLOC_023133
- XLOC_033877
- XLOC_024662
- XLOC_005827
- XLOC_020748
- XLOC_007059
- XLOC_041834
- XLOC_069166
- XLOC_010102
- XLOC_054643
- XLOC_007850
- XLOC_021189
- XLOC_018846
- XLOC_015285
- XLOC_026051
- XLOC_010027
- XLOC_032415
- XLOC_079163
- XLOC_010131
- XLOC_049544
- XLOC_017535
- XLOC_015606
- XLOC_028692
- XLOC_043244
- XLOC_030839
- XLOC_047771
- XLOC_080852
- XLOC_020511
- XLOC_002959
- XLOC_068233
- XLOC_049038
- XLOC_032356
- XLOC_024375
- XLOC_080937
- XLOC_030101
- XLOC_069236
- XLOC_064569
- XLOC_024681
- XLOC_026383
- XLOC_071794
- XLOC_014546
- XLOC_024265
- XLOC_004280
- XLOC_026371
- XLOC_010202
- XLOC_011515
- XLOC_081713
- XLOC_080007
- XLOC_033081
- XLOC_037434
- XLOC_070204
- XLOC_021397
- XLOC_038909
- XLOC_019608
- XLOC_067923
- XLOC_076046
- XLOC_024677
- XLOC_028685
- XLOC_006961
- XLOC_026875
- XLOC_084016
- XLOC_014873
- XLOC_033945
- XLOC_081529
- XLOC_015317
- XLOC_080110
- XLOC_079030
- XLOC_030419
- XLOC_003012
- XLOC_034033
- XLOC_024750
- XLOC_024827
- XLOC_055977
- XLOC_012172
- XLOC_057498
- XLOC_014894
- XLOC_016369
- XLOC_021887
- XLOC_003281
- XLOC_072458
- XLOC_058847
- XLOC_037289
- XLOC_001756
- XLOC_024655
- XLOC_027533
- XLOC_045177
- XLOC_015052
- XLOC_077100
- XLOC_023922
- XLOC_025909
- XLOC_024386
- XLOC_029946
- XLOC_025839
- XLOC_021428
- XLOC_024814
- XLOC_035316
- XLOC_065011
- XLOC_001382
- XLOC_007086
- XLOC_017933
- XLOC_007543
- XLOC_009482
- XLOC_063543
- XLOC_035928
- XLOC_018227
- XLOC_014161
- XLOC_006614
- XLOC_067939
- XLOC_019799
- XLOC_066821
- XLOC_002215
- XLOC_022002
- XLOC_024387
- XLOC_047598
- XLOC_030402
- XLOC_024230
- XLOC_061716
- XLOC_048163
- XLOC_023293
- XLOC_056030
- XLOC_001014
- XLOC_013583
- XLOC_076858
- XLOC_078229
- XLOC_034841
- XLOC_033749
- XLOC_005740
- XLOC_004951
- XLOC_019660
- XLOC_075762
- XLOC_013517
- XLOC_010167
- XLOC_013893
- XLOC_061920
- XLOC_021394
- XLOC_055118
- XLOC_008317
- XLOC_001060
- XLOC_018530
- XLOC_003310
- XLOC_020571
- XLOC_024649
- XLOC_031168
- XLOC_021795
- XLOC_029768
- XLOC_061407
- XLOC_029067
- XLOC_018082
- XLOC_012663
- XLOC_000345
- XLOC_001777
- XLOC_009089
- XLOC_033631
- XLOC_024548
- XLOC_018231
- XLOC_029033
- XLOC_021917
- XLOC_075534
- XLOC_030590
- XLOC_063714
- XLOC_001128
- XLOC_033662
- XLOC_083522
- XLOC_074051
- XLOC_010161
- XLOC_067604
- XLOC_057340
- XLOC_079445
- XLOC_074633
- XLOC_083132
- XLOC_032058
- XLOC_032994
- XLOC_015148

Cell type: Outer pigment layer, ovule
